Relations of Homo sapiens methylarsonous acid in Comparative Toxicogenomics Database, through Pathway Commons

methylarsonous acid is produced from methylarsonic acid.
methylarsonous acid is used to produce dimethylarsinous acid.
methylarsonous acid reacts with arsenite(3-); methylarsonic acid.